Organism: Escherichia coli (strain 55989 / EAEC)

Sub-pathway: putrescine from agmatine
Step 1 of 1: Agmatinase, gene speB (EC55989_3229), UniProt B7LFJ6, EC 3.5.3.11
  agmatine + H2O = urea + putrescine [RHEA:13929]
  Cofactors: Mn(2+)
  Function: Catalyzes the formation of putrescine from agmatine.
  Evidence for the pathway: by sequence model

Pathway: putrescine biosynthesis via agmatine pathway (amine and polyamine biosynthesis) in Escherichia coli (strain 55989 / EAEC).
